Source: MetaCyc pathway diagram

Processes:
1. NADP+ + D-xylopyranose => H+ + NADPH + D-xylonolactone
   catalysed by: Xdh; Xdh (needs or is activated by sodium chloride, Mg2+, potassium chloride)
2. D-xylonolactone + H2O => D-xylonate + H+
3. D-xylonate => H2O + 2-dehydro-3-deoxy-D-arabinonate
   catalysed by: Xad; YjhG (needs or is activated by Mn2+, Mg2+); D-xylonate dehydratase; YagF
4. 2-dehydro-3-deoxy-D-arabinonate => 2,5-dioxopentanoate + H2O
   catalysed by: KdaD; 2-keto-3-deoxyxylonate dehydratase
5. H2O + 2,5-dioxopentanoate + NADP+ => NADPH + 2-oxoglutarate + 2 H+
   catalysed by: α-ketoglutarate semialdehyde dehydrogenase; α-ketoglutarate semialdehyde dehydrogenase (D-glucarate-induced isozyme); LhpG

This is the pathway D-xylose degradation III

Identifier: PWY-6760
